HSP90AB1: innate immunity interactions
Curated in InnateDB. Organism: Homo sapiens.

- GRK5 physically associates with HSP90AB1 (physical association). pull down, epithelial cell, breast adenocarcinoma cell line, PMID 22952844
- NFAT5 forms a complex with DHX9, PARP1, EFTUD2, DDX21, HNRNPF, HNRNPM, DDX17, HSPA8, PRKDC, HSP90AB1, SNRNP200, XRCC5, HNRNPK, HNRNPU (complex assembly). anti tag coimmunoprecipitation, epithelial cell, embryonic kidney cell line, PMID 17148781
- NFAT5 forms a complex with PRKDC, DHX9, DDX21, XRCC5, HNRNPM, HSPA8, HNRNPK, HNRNPF, and HSP90AB1 (complex assembly). anti tag coimmunoprecipitation, epithelial cell, embryonic kidney cell line, PMID 17148781